Automatic matches of the figure's words to Homo sapiens gene names (unchecked): ACAT1, HMGCS1, HMGCR, FDFT1, SQLE, LSS, CYP51A1, TM7SF2, FAXDC2, NSDHL, HSD17B7, EBP, SC5D, DHCR24, DHCR7

Caption: Shown is a schematic view of the Bloch cholesterol biosynthetic pathway. In peroxisomes, acetyl CoA is converted to mevalonate by HMGCR, a step that is inhibited by statins, and then via multiple steps into farnesyl pyrophosphate, which is then converted into squalene in the endoplasmic reticulum. This is subsequently converted into cholesterol via the steps indicated. Several cholesterol intermediates can act as RORγ agonists, but zymosterol and desmosterol exhibit the highest activity. Deficiency in Fdft1 or Cyp51A1, enzymes acting upstream in the cholesterol biosynthetic pathway, inhibit the synthesis of cholesterol and the availability of RORγ agonists. DHCR24 can convert 7-dehydrodesmosterol to 7-dehydrocholesterol, which acts as an agonist of RORγ. ACAT1, Acetyl-CoA Acetyltransferase 1; HMGCS1, 3-Hydroxy-3-Methylglutaryl-CoA Synthase 1; HMGCR, 3-Hydroxy-3-Methylglutaryl-CoA Reductase; FDT1, Farnesyl-Diphosphate Farnesyltransferase 1; SQLE, Squalene Epoxidase; LSS, Lanosterol Synthase; TM7SF2, Transmembrane 7 Superfamily Member 2; FAXDC2/SC4MOL, Fatty Acid Hydroxylase Domain Containing 2; NSDHL, NAD(P) Dependent Steroid Dehydrogenase-Like; HSD17B7, Hydroxysteroid 17-Beta Dehydrogenase 7; EBP, Emopamil Binding Protein; SC5D, Sterol-C5-Desaturase; DHCR7, 7-Dehydrocholesterol Reductase; DHCR24, 24-Dehydrocholesterol Reductase.
Paper: Retinoic acid-related Orphan Receptor γ (RORγ): connecting sterol metabolism to regulation of the immune system and autoimmune disease. Anton M. Jetten, et al. Curr Opin Toxicol. 2018 Apr;8:66-80. PMC5858703, F1
Pathway figure: Retinoic acid-related Orphan Receptor G (RORG): connecting sterol metabolism to regulation of the immune system and autoimmune disease
